SahR regulon
Oceanobacter sp. RED65, RegPrecise 3

Biological process: Methionine metabolism
Effector: S-adenosylhomocysteine
Regulator family: ArsR
Regulator locus tag: RED65_14437
Regulog: SahR - Oceanospirillales/Alteromonadales
Regulator type: Transcription factor
Regulation mode: repressor
Size: 4 genes in 1 operons
Method: comparative genomics reconstruction; positions are relative to the first gene's start codon

Regulated operons:
Operon sahR-metK-ahcY-metF
  Site: ATATCAAAATATTTTGATAT at -61 (score 7)
  sahR (RED65_14437): Transcriptional regulator of methionine metabolism, ArsR family
  metK (RED65_14442): S-adenosylmethionine synthetase (EC 2.5.1.6)
  ahcY (RED65_14447): Adenosylhomocysteinase (EC 3.3.1.1)
  metF (RED65_14452): 5,10-methylenetetrahydrofolate reductase (EC 1.5.1.20)
